# Cholesterol (made or released through CEL)
Organism: Homo sapiens

Receptors in cell-cell communication lists:
RORA (Nuclear receptor ROR-alpha): listed by CellChatDB v2, CellPhoneDB v5; Cholesterol signalling; non-protein signaling; Signaling by Cholesterol; ligand-receptor; PMID 12467577
RORC (Nuclear receptor ROR-gamma): listed by CellChatDB v2, CellPhoneDB v5; Cholesterol signalling; non-protein signaling; Signaling by Cholesterol; ligand-receptor